Caption: Model for the regulation of BCFA synthesis in response to different temperatures in S. piezotolerans WP3. The substrates for BCFA synthesis can be generated via the degradation pathway from BCAA or from intermediates of the biosynthesis of these BCAA. The increment of BCFA synthesis at low temperature (4°C) in WP3 is achieved by induction of the BCAA ABC transporter gene cluster, which increases substantially the cell contents of BCAA for BCFA synthesis. BCAT, branched-chain amino acid transaminase; BKD, branched-chain α-keto acid dehydrogenase; PlsB, glycerol-3-phosphate acyltransferase; PlsC, 1-acyl-sn-glycerol-3-phosphate acyltransferase.
Paper: Role and Regulation of Fatty Acid Biosynthesis in the Response of Shewanella piezotolerans WP3 to Different Temperatures and Pressures . Feng Wang, et al. J Bacteriol. 2009 Apr;191(8):2574-2584. PMC2668426, F6
Pathway figure: Model for the regulation of BCFA synthesis in response to different temperatures in S
